Regulon: Lysine regulon
Species: Vibrio cholerae O1 biovar eltor str. N16961
Database: RegPrecise 3
Biological process: Lysine biosynthesis
Effector: Lysine
Regulator family: RF00168
Regulog: Lysine - Vibrionales
Regulator type: RNA regulatory element
Size: 3 genes in 3 operons
Method: comparative genomics reconstruction; positions are relative to the first gene's start codon

Regulated operons:
Operon lysC
  Element: ATCTAGCAGAAGAGG... at -289 (score 90.9)
  lysC (VC0391): Aspartokinase (EC 2.7.2.4)
Operon lysW
  Element: TTCGCCGTAGAGGAG... at -297 (score 119.7)
  lysW (VC1131): Predicted lysine transporter, NhaC family
Operon lysW2
  Element: TCCTTTAAGTAGAGG... at -243 (score 124.1)
  lysW2 (VCA0213): Predicted lysine transporter, NhaC family
